SynGO synapse annotation of Pdxp
Organism: Mus musculus
Type: Gene Ontology causal activity model
Rationale: Figure 1, S3: Comparing the morphology of hippocampal dendritic spines in PLPP/CIN (aka. Chronophin, gene PDXP) knockouts and transgenic mice overexpressing human PLPP/CIN to wildtype mice, there was no effect on dendritic spine density, an increase in spine head width/size in knockouts and a decrease in the transgenic mice. Thus, PLPP/CIN is a negative regulator of dendritic spine (head) size. Figure 2, 3: PLPP/CIN disruption affects both LTP and LTD. Figure 5: PLPP/CIN expression modulates the binding of regulatory molecules (GluN1, PSD95, CaMKII, pCaMKII, calcineurin) to GluN2A. Taken together, authors infer that PLPP/CIN (aka. Chronophin, gene PDXP) is localized to the postsynapse and regulates structural plasticity (Fig. 8).. Experimental description: M&M: "Tg mice and KO mice were generated from Macrogen (Seoul, South Korea) and Taconic biosciences, Inc (NY, USA), respectively" Result section: "PLPP/CIN was overexpressed in CA1 pyramidal neurons and dentate granule neurons in Tg mice (Fig. 1C)."
Gene products: Pdxp

Annotated activities:
1. activity of Pdxp [PMID 27212638]
   occurs in: postsynapse (part of glutamatergic synapse (part of hippocampal formation)) [PMID 27212638]